Pralidoxime Compounds
Macaca fascicularis, Comparative Toxicogenomics Database, MeSH D011220

Interactions in context:
- Pralidoxime Compounds inhibits the reaction [cyclohexyl methylphosphonofluoridate results in decreased activity of ACHE protein] (PMID 18555982)
- Pralidoxime Compounds inhibits the reaction [S-(N,N-diethylaminoethyl) isobutyl methylphosphothiolate results in decreased activity of ACHE protein] (PMID 18555982)
- Pralidoxime Compounds inhibits the reaction [Soman results in decreased activity of ACHE protein] (PMID 18555982)
